Regulon: NrtR regulon
Species: Clostridium acetobutylicum ATCC 824
Database: RegPrecise 3
Biological process: NAD biosynthesis
Effector: Adenosine diphosphate ribose
Regulator family: NrtR
Regulator locus tag: CAC1777
Regulog: NrtR - Clostridia-1
Regulator type: Transcription factor
Regulation mode: repressor
Size: 6 genes in 2 operons
Method: comparative genomics reconstruction; positions are relative to the first gene's start codon

Regulated operons:
Operon nrtR-pncA
  Sites: TTTGTATCAAAATGATGCTAA at -75 (score 6.3); ATAGTTTTAATATGATACAAA at -53 (score 5.6)
  nrtR (CAC1777): Nudix-related transcriptional regulator NrtR
  pncA (CAC1778): Nicotinamidase (EC 3.5.1.19)
Operon CAC1779-pncB-nadD-nadE
  Sites: TTAGCTTTATTTTTATACAAA at -169 (score 4.9); TTTGTATCATATTGGTACAAA at -102 (score 6.5); TTTGTATCAATATAGTACAAA at -39 (score 6.2)
  CAC1779: hypothetical protein
  pncB (CAC1780): Nicotinate phosphoribosyltransferase (EC 2.4.2.11)
  nadD (CAC1781): Nicotinate-nucleotide adenylyltransferase (EC 2.7.7.18)
  nadE (CAC1782): NAD synthetase (EC 6.3.1.5)
